Pathway figure: Notch signaling pathway
Paper: Notch Signaling and Human Papillomavirus–Associated Oral Tumorigenesis. Trianth Das, et al. Adv Exp Med Biol. ;1287:105-122. PMC7751007, F3
Possible Homo sapiens genes, matched automatically to the figure's text: EGF, ECD, CCND3, HEY1, HES1, MAML1

Caption: Notch signaling pathway. Notch ligand on one cell induces a series of proteolytic cleavage events in the Notch receptor on an adjacent cell. These cleavage events release the Notch intracellular domain (NICD), which translocates to the nucleus to activate the transcription of Notch target genes together with CSL and Mastermind-like protein (MAML)
